Ligand: Apoa2
Organism: Mus musculus
Protein name: Apolipoprotein A-II

Receptors in cell-cell communication lists:
1. Ldlr (Low-density lipoprotein receptor): listed by LIANA mouse consensus, OmniPath ligrecextra; PMID 32196115
2. A0A0R4J0I9: listed by OmniPath ligrecextra; PMID 32196115
3. Lrp1 (Prolow-density lipoprotein receptor-related protein 1): listed by LIANA mouse consensus
4. Lrp2 (Low-density lipoprotein receptor-related protein 2): listed by LIANA mouse consensus
5. Trem2 (Triggering receptor expressed on myeloid cells 2): listed by ConnectomeDB2025; inferred from the human pair; PMID 27477018
6. Trem2+Tyrobp: listed by CellChatDB v2; ApoA signalling; cell-cell contact; PMID 27477017